Reaction: Reduced glutathione + Enzyme-ATP-Glutathionylspermidine complex <-> Enzyme-ATP-Glutathione-Glutathionylspermidine complex (SABIO-RK)

Trypanosoma brucei: trypanothione synthase (EC 6.3.1.9), tryS (Q8IEX1). Source: Dissecting the catalytic mechanism of Trypanosoma brucei trypanothione synthetase by kinetic analysis and computational modeling (PMID 23814051).
  - Reduced glutathione + Enzyme-ATP-Glutathionylspermidine complex => Enzyme-ATP-Glutathione-Glutathionylspermidine complex